Left side:
- ent-isokaurene: CHEBI:50783; formula C20H32, charge 0; SMILES CC1=C[C@@]23CC[C@@H]4C(C)(C)CCC[C@@]4(C)[C@@H]2CC[C@@H]1C3
- reduced [NADPH--hemoprotein reductase]: GENERIC:11964; reactive part FMNH2 (CHEBI:57618)
- O2 [dioxygen]: CHEBI:15379; formula O2, charge 0; SMILES O=O
Right side:
- ent-isokauren-2beta-ol [2α-hydroxy-ent-isokaurene]: CHEBI:140188; formula C20H32O, charge 0; SMILES CC1=C[C@@]23CC[C@@H]4C(C)(C)C[C@H](O)C[C@@]4(C)[C@@H]2CC[C@@H]1C3
- oxidized [NADPH--hemoprotein reductase]: GENERIC:11965; reactive part FMN (CHEBI:58210)
- H2O [water]: CHEBI:15377; formula H2O, charge 0; SMILES O
- H(+) [hydron]: CHEBI:15378; formula H, charge 1; SMILES [H+]
Reaction SMILES (left to right): [H][C@@]12CC[C@@H]3C[C@]1(C=C3C)CC[C@]1([H])C(C)(C)CCC[C@@]21C.CC1=C(C)C=C2C(=C1)NC1=C(NC(=O)NC1=O)N2C[C@H](O)[C@H](O)[C@H](O)COP(=O)([O-])[O-].O=O>>[H][C@@]12CC[C@@H]3C[C@]1(C=C3C)CC[C@]1([H])C(C)(C)C[C@H](O)C[C@@]21C.CC1=C(C)C=C2C(=C1)/N=C1/C(=O)[N-]C(=O)N=C1N2C[C@H](O)[C@H](O)[C@H](O)COP(=O)([O-])[O-].[H]O[H].[H+]
Status: approved, chemically balanced.

Literature: PMID:25758958, PMID:21985968

These participants make up RHEA:31947: ent-isokaurene + reduced [NADPH--hemoprotein reductase] + O2 = ent-isokauren-2beta-ol + oxidized [NADPH--hemoprotein reductase] + H2O + H(+)
Cross-references: MetaCyc RXN-12879; KEGG R09861
Comment: RHEA:31947 part-of RHEA:56336
